Curated chemical-gene interactions, Comparative Toxicogenomics Database
Organism: Danio rerio

The compound results in increased expression of mRNA:
- aifm2, bag2, bbc3, bcl2a, bcl2l1, bida, cox10, cpt2, cybb, dnm1l, fth1a, gclm, gpx1a, gpx1b, grpel1, hmox1a, hsp90aa1.2, hspd1, immp1l, lrpprc, mfn1b, mfn2, mipepa, mpx, msto1, mtx2, ncf1, nos2a, noxa1, nudt1, opa1, pdlim1, prdx1, ptgs1, rhot1a, slc25a12, slc25a14, slc25a15a, slc25a15b, slc25a16, slc25a17, slc25a18, slc25a20, slc25a21, slc25a23a, slc25a25b, slc25a37, slc25a3a, slc25a3b, slc25a55a, sqstm1, stard3, timm10, timm10b, timm17a, timm22, timm44, timm50, timm8b, timm9, tomm22, tomm34, tomm40, tomm40l, tomm70, tp53, tspo, txna, txnrd3, ucp2, ucp3 (PMID 27086301)
- hspb11, il12a, pth1a (PMID 27655295)

The compound results in decreased expression of mRNA:
- aox6, apoea, cat, cygb2, duox, fhl2a, foxm1, fth1b, gpx4a, gpx7, gpx8, gstk1, gstp1.2, gstz1, hbl1, mgst3a, nos2b, nox5, nqo1, oxsr1b, prdx2, prdx4, selenop, slc25a3a, sod1, srxn1, ttn.2 (PMID 27086301)
- agrn, cntn2, ntf3, sema3d (PMID 20701988)
- fosab, lingo1b (PMID 33049267)

The compound affects the expression of mRNA:
- bnip3, cpt1b, dusp1, mb, nefla, neflb, pmaip1, ptgs2b, selenos (PMID 27086301)
- grin1b (PMID 33049267)

The compound results in decreased activity of protein:
- ache (PMID 20701988)

The compound results in increased activity of protein:
- ache (PMID 33049267)

Interactions in context:
- caramiphen inhibits the reaction [the compound results in increased expression of HSPB11 mRNA] (PMID 27655295)
- Memantine inhibits the reaction [the compound results in increased expression of HSPB11 mRNA] (PMID 27655295)
- caramiphen inhibits the reaction [the compound results in increased expression of IL12A mRNA] (PMID 27655295)
- Dexamethasone inhibits the reaction [the compound results in increased expression of IL12A mRNA] (PMID 27655295)
- Memantine inhibits the reaction [the compound results in increased expression of IL12A mRNA] (PMID 27655295)
- pralidoxime inhibits the reaction [the compound results in increased expression of IL12A mRNA] (PMID 27655295)
- caramiphen inhibits the reaction [the compound results in increased expression of PTH1A mRNA] (PMID 27655295)
- Dexamethasone inhibits the reaction [the compound results in increased expression of PTH1A mRNA] (PMID 27655295)
- Memantine inhibits the reaction [the compound results in increased expression of PTH1A mRNA] (PMID 27655295)
- pralidoxime inhibits the reaction [the compound results in increased expression of PTH1A mRNA] (PMID 27655295)

Effects on cell and tissue processes:
- the compound affects acetylcholine metabolic process, in Body Regions (PMID 33049267)
- [the compound affects acetylcholine metabolic process] which results in increased abundance of Acetylcholine, in Body Regions (PMID 33049267)
- the compound affects DNA demethylation, in Body Regions (PMID 33049267)
- Mecamylamine inhibits the reaction [[the compound results in increased mechanosensory behavior] which results in increased habituation], in Body Regions (PMID 30954810)
- [the compound results in increased mechanosensory behavior] which results in increased habituation, in Body Regions (PMID 30954810)
- Scopolamine inhibits the reaction [[the compound results in increased mechanosensory behavior] which results in increased habituation], in Body Regions (PMID 30954810)
- Atropine inhibits the reaction [the compound results in increased head development], in Head (PMID 27655295)
- Benactyzine inhibits the reaction [the compound results in increased head development], in Head (PMID 27655295)
- caramiphen inhibits the reaction [the compound results in increased head development], in Head (PMID 27655295)
- Dexamethasone inhibits the reaction [the compound results in increased head development], in Head (PMID 27655295)
- Dizocilpine Maleate inhibits the reaction [the compound results in increased head development], in Head (PMID 27655295)
- Galantamine inhibits the reaction [the compound results in increased head development], in Head (PMID 27655295)
- huperzine A inhibits the reaction [the compound results in increased head development], in Head (PMID 27655295)
- Ibuprofen inhibits the reaction [the compound results in increased head development], in Head (PMID 27655295)
- Memantine inhibits the reaction [the compound results in increased head development], in Head (PMID 27655295)
- the compound results in increased head development, in Head (PMID 27655295)
- Physostigmine inhibits the reaction [the compound results in increased head development], in Head (PMID 27655295)
- pralidoxime inhibits the reaction [the compound results in increased head development], in Head (PMID 27655295)
- Pyridostigmine Bromide inhibits the reaction [the compound results in increased head development], in Head (PMID 27655295)
- the compound affects larval locomotory behavior (PMID 33049267)
- Mecamylamine inhibits the reaction [the compound results in increased mechanosensory behavior], in Body Regions (PMID 30954810)
- Mecamylamine inhibits the reaction [[the compound results in increased mechanosensory behavior] which results in increased startle response], in Body Regions (PMID 30954810)
- the compound results in increased mechanosensory behavior, in Body Regions (PMID 30954810)
- [the compound results in increased mechanosensory behavior] which results in increased startle response, in Body Regions (PMID 30954810)
- Scopolamine inhibits the reaction [the compound results in increased mechanosensory behavior], in Body Regions (PMID 30954810)
- Scopolamine inhibits the reaction [[the compound results in increased mechanosensory behavior] which results in increased startle response], in Body Regions (PMID 30954810)
- the compound results in increased neurotransmitter metabolic process, in Tissues (PMID 30954810)
- [the compound results in increased neurotransmitter metabolic process] which results in decreased abundance of Glutamic Acid, in Tissues (PMID 30954810)
- the compound affects startle response (PMID 33049267)

Compound: O,O-diethyl O-3,5,6-trichloro-2-pyridyl phosphate (MeSH C009618)
